MNXR203053: reaction in the MetaNetX namespace

Reaction: a ganglioside Ac-O-8-GD3(d18:1(4E)) = a ganglioside Ac-O-9-GD3(d18:1(4E))
Not balanced or not checked.

The same reaction in each source database:
- Rhea 79527: a ganglioside Ac-O-8-GD3(d18:1(4E)) = a ganglioside Ac-O-9-GD3(d18:1(4E))
